Reaction: (3R)-3-Hydroxybutanoyl-[acyl-carrier protein] <-> H2O + But-2-enoyl-[acyl-carrier protein] (SABIO-RK)

Spinacia oleracea: 3-hydroxyoctanoyl-[acyl-carrier-protein] dehydratase (EC 4.2.1.59). Source: Purification and characterizations of beta-Ketoacyl-[acyl-carrier-protein] reductase, beta-hydroxyacyl-[acyl-carrier-protein] dehydrase, and enoyl-[acyl-carrier-protein] reductase from Spinacia oleracea leaves (PMID 6756317).
  - H2O + But-2-enoyl-[acyl-carrier protein] => (3R)-3-Hydroxybutanoyl-[acyl-carrier protein]; tissue leaf; 25 °C; Km(But-2-enoyl-[acyl-carrier protein]) 9.7e-06 M, concentration(unknown compound) 0.000105 mg/ml, concentration(But-2-enoyl-[acyl-carrier protein]) 0 to 1.7e-05 M, Vmax 0.0008033 mol s^-1 g^-1